LNX1
Organism: Homo sapiens
Protein name: E3 ubiquitin-protein ligase LNX

Receptors in cell-cell communication lists:
CASR (Extracellular calcium-sensing receptor): listed by Cellinker (via LIANA)
IGSF5 (Immunoglobulin superfamily member 5): listed by Cellinker (via LIANA)